ENPP7 (Ectonucleotide pyrophosphatase/phosphodiesterase family member 7, Q6UWV6), Homo sapiens
============================================================

Lipid metabolism enzyme curated in SwissLipids (SLP:000000173). Curated reactions: 2.

- H2O + Sphingomyelin (d18:1(4E)) => Ceramide (d18:1(4E)) + H+ + choline phosphate [RHEA:19254]
- H2O + 1-hexadecanoyl-sn-glycero-3-phosphocholine => 1-hexadecanoyl-sn-glycerol + H+ + choline phosphate [RHEA:41120]